IDO metabolic pathway
Organism: Homo sapiens. WikiPathways WP5414.
Classified as: classic metabolic pathway; tryptophan metabolic pathway

Overview of the IDO metabolic pathway. Approximately 95% of L-tryptophan (Trp) is catabolized into kynurenine (Kyn) through three rate-limiting enzymes: tryptophan 2,3-dioxygenase (TDO) in the liver and indoleamine 2, 3-dioxygenase 1/2 (IDO1/2) in peripheral tissues. Kyn is converted to 3-hydroxykynurenine (3-HK) by kynurenine 3-monooxygenase (KMO), to anthranilic acid (AA) by kynureninase (KYNase), or to kynurenic acid (KYNA) by kynurenine aminotransferase (KAT). Next, catalyzed by KYNase, 3-HK is converted to 3-hydroxyanthranilic acid (3-HAA), which is further converted to quinolinic acid (QA), picolinic acid, nicotinamide adenine dinucleotide (NAD+), and other molecules.

Starting point: https://pfocr.wikipathways.org/figures/PMC6090955__13045_2018_644_Fig1_HTML.html

How the pathway is wired (the order is not curated; it follows the arrows of the diagram):
1. Pro-inflammatory cytokines (IFNG, INFA, TNFA) stimulates Neopterin (PMID 33724837)
2. Pro-inflammatory cytokines (IFNG, INFA, TNFA) stimulates IDO1 (PMID 33724837)
3. Pro-inflammatory cytokines (IFNG, INFA, TNFA) stimulates IDO2 (PMID 33724837)
4. L-Tryptophan is converted to Kynurenine (catalysed by (IDO1, IDO2, T23O (TDO2)); PMID 30068361, 33724837)
5. Kynurenine is converted to Kynurenic acid (catalysed by (KAT1 (KYAT1), KAT3 (KYAT3), AADAT, AATM (GOT2)); PMID 30068361, 33724837)
6. Kynurenine is converted to Anthranilic acid (catalysed by KYNU; PMID 30068361)
7. Kynurenine is converted to 3-Hydroxykynurenine (catalysed by KMO; PMID 30068361, 33724837)
8. Anthranilic acid is converted to 3-Hydroxykynurenine (PMID 30068361)
9. 3-Hydroxykynurenine is converted to 3-Hydroxyanthranilic acid (catalysed by KYNU; PMID 30068361, 33724837)
10. 3-Hydroxyanthranilic acid is converted to Quinolinic acid (PMID 30068361)
11. 3-Hydroxyanthranilic acid is converted to Picolinic acid (PMID 30068361)
12. Quinolinic acid is converted to NAD+ (dashed line; PMID 30068361)
13. Quinolinic acid leads to Activation of inflammation and generation of ROS (PMID 33724837)
14. Glucocorticoid stimuli stimulates T23O (TDO2) (PMID 33724837)

Members (11): IFNG, KYNU, KYAT1, KMO, IDO1, IDO2, TDO2, KYAT3, AADAT, GOT2, TNF

Compounds: 3-Hydroxykynurenine (CHEBI:1547), Kynurenic acid (CHEBI:18344), Picolinic acid (CHEBI:28747), L-Tryptophan (CHEBI:16828), 3-Hydroxyanthranilic acid (CHEBI:15793), Quinolinic acid (CHEBI:16675), Neopterin (CAS 2009-64-5), Anthranilic acid (CHEBI:30754), Kynurenine (CHEBI:57959), NAD+ (CHEBI:13389)

References:
- Lawler NG et al. (2021) Systemic Perturbations in Amine and Kynurenine Metabolism Associated with Acute SARS-CoV-2 Infection and Inflammatory Cytokine Responses. J Proteome Res. PMID 33724837
- Liu M et al. (2018) Targeting the IDO1 pathway in cancer: from bench to bedside. J Hematol Oncol. PMID 30068361